Cyclohexylamines
Rattus norvegicus, Comparative Toxicogenomics Database, MeSH D003514

Effects on cell and tissue processes:
- [[Selenium deficiency co-treated with T-2 Toxin] affects amine metabolic process] which results in decreased abundance of Cyclohexylamines, in Heart (PMID 38796086)
